Organism: Coprothermobacter proteolyticus (strain ATCC 35245 / DSM 5265 / OCM 4 / BT)

Sub-pathway: beta-alanine from L-aspartate
Step 1 of 1: Aspartate 1-decarboxylase, gene panD (COPRO5265_0604), UniProt B5Y862, EC 4.1.1.11
  L-aspartate + H(+) = beta-alanine + CO2 [RHEA:19497]
  Cofactors: pyruvate
  Location: Cytoplasm
  Evidence for the pathway: by sequence model

Sub-pathway: (R)-pantothenate from (R)-pantoate and beta-alanine
Step 1 of 1: Pantothenate synthetase, gene panC (COPRO5265_0605), UniProt B5Y863, EC 6.3.2.1
  (R)-pantoate + beta-alanine + ATP = (R)-pantothenate + AMP + diphosphate + H(+) [RHEA:10912]
  Location: Cytoplasm
  Evidence for the pathway: by sequence model

Pathway: (R)-pantothenate biosynthesis (cofactor biosynthesis) in Coprothermobacter proteolyticus (strain ATCC 35245 / DSM 5265 / OCM 4 / BT).
